a 14-methyl-3-oxopentadecanoyl-[acp] (cpd48423) in ModelSEED biochemistry

formula C30H54N3O10PR2S, charge 0; SMILES *[NH2+][C@@H](COP(=O)([O-])OCC(C)(C)[C@@H](O)C(=O)NCCC(=O)NCCSC(=O)CC(=O)CCCCCCCCCCC(C)C)C(*)=O

Synonyms: a 14-methyl-3-oxopentadecanoyl-[acyl-carrier-protein]

MetaCyc 14-Methyl-3-Oxopentadecanoyl-ACPs

Formed in:
- Malonyl-acyl-carrierprotein- + a 12-methyltridecanoyl-[acp] <=> CO2 + ACP + a 14-methyl-3-oxopentadecanoyl-[acp] (rxn57450)
- NADP + a (3R)-3-hydroxy-14-methylpentadecanoyl-[acp] <=> NADPH + H+ + a 14-methyl-3-oxopentadecanoyl-[acp] (rxn57731)